Organisms with evidence: Saccharomyces cerevisiae, Corynebacterium glutamicum ATCC 13032, Escherichia coli str. K-12 substr. MG1655, Bacillus subtilis, Pseudomonas aeruginosa, Homo sapiens, Bacillus subtilis subsp. subtilis str. 168, Saccharomyces cerevisiae S288C, Xanthomonas campestris
Source: MetaCyc

Steps:
1. L-glutamate + acetyl-CoA <=> H+ + N-acetyl-L-glutamate + coenzyme A (EC 2.3.1.1)
   enzyme: acetylglutamate synthase, gene not recorded
   enzyme: N-acetylglutamate synthase, gene not recorded (protein ArgJ)
   enzyme: L-glutamate N-acetyltransferase [Saccharomyces cerevisiae], encoded by ARG7 (YMR062C); located in mitochondrial lumen, mitochondrion
   enzyme: L-glutamate N-acetyltransferase [Corynebacterium glutamicum], encoded by cg3035 (Q8NM40)
   enzyme: N-acetylglutamate synthase [Escherichia coli], encoded by argA (b2818); inhibited by Cd2+, Cu2+, O-[L-norvalyl-5]-isourea, L-arginine, L-indospicine, Zn2+, L-citrulline, Hg2+; located in cytosol
   enzyme: N-acetylglutamate synthase [Bacillus subtilis], encoded by argJ; located in cytosol
   enzyme: N-acetylglutamate synthase [Saccharomyces cerevisiae], encoded by ARG2
2. N-acetyl-L-glutamate + ATP <=> N-acetylglutamyl-phosphate + ADP (EC 2.7.2.8)
   enzyme: acetylglutamate kinase, gene not recorded
   enzyme: acetylglutamate kinase, gene not recorded (protein ArgB); inhibited by L-arginine
   enzyme: acetylglutamate kinase [Escherichia coli], encoded by argB (b3959); cofactors: Mg2+; located in cytosol
   enzyme: acetylglutamate kinase [Bacillus subtilis], encoded by argB
   enzyme: acetylglutamate kinase [Saccharomyces cerevisiae], encoded by ARG5,6
3. H+ + N-acetylglutamyl-phosphate + NADPH <=> N-acetyl-L-glutamate 5-semialdehyde + NADP+ + phosphate (EC 1.2.1.38)
   enzyme: N-acetylglutamylphosphate reductase, gene not recorded
   enzyme: N-acetyl-γ-glutamyl-phosphate reductase, gene not recorded
   enzyme: N-acetylglutamylphosphate reductase [Escherichia coli], encoded by argC (b3958); inhibited by Ni2+, Mn2+, Zn2+, Fe2+, Cu2+, a sulfhydryl reagent; located in cytosol
   enzyme: N-acetylglutamylphosphate reductase [Bacillus subtilis], encoded by argC
   enzyme: N-acetylglutamylphosphate reductase [Saccharomyces cerevisiae], encoded by ARG5,6
4. L-glutamate + N-acetyl-L-glutamate 5-semialdehyde <=> N-acetyl-L-ornithine + 2-oxoglutarate (EC 2.6.1.11)
   enzyme: acetylornithine aminotransferase, gene not recorded; cofactors: pyridoxal 5'-phosphate
   enzyme: N-acetylornithine aminotransferase [Escherichia coli], encoded by gabT (b2662), astC (b1748); cofactors: pyridoxal 5'-phosphate; located in cytosol
   enzyme: acetylornithine aminotransferase, gene not recorded
   enzyme: N-acetylornithine aminotransferase [Escherichia coli], encoded by argD (b3359); cofactors: pyridoxal 5'-phosphate; inhibited by Cu2+, Fe2+, a sulfhydryl reagent; located in cytosol
   enzyme: acetylornithine transaminase [Pseudomonas aeruginosa], encoded by aruC (PA0895)
   enzyme: N-acetylornithine aminotransferase [Bacillus subtilis], encoded by argD
   enzyme: N-acetylornithine aminotransferase [Saccharomyces cerevisiae], encoded by ARG8
5. 2 ATP + L-glutamine + hydrogencarbonate + H2O => L-glutamate + carbamoyl phosphate + 2 ADP + phosphate + 2 H+ (EC 6.3.5.5)
   enzyme: carbamoyl-phosphate synthetase, gene not recorded (protein carbamoyl-phosphate synthetase A large subunit + carbamoyl-phosphate synthetase A small subunit); cofactors: Mg2+; activated by K+; inhibited by tetraethylammonium, triethanolamine, Li+, tris, L-arginine, tetramethylammonium
   enzyme: glutamine-dependent carbamoyl-phosphate synthase [Homo sapiens], encoded by CAD (P27708); located in cytoplasm
   enzyme: carbamoyl-phosphate synthase (glutamine-hydrolysing) [Bacillus subtilis], encoded by pyrAA (BSU15510) + pyrAB (BSU15520)
   enzyme: carbamoyl phosphate synthase [Saccharomyces cerevisiae], encoded by URA2 (YJL130C); inhibited by UTP (allosteric); located in cytosol
   enzyme: carbamoyl phosphate synthetase [Escherichia coli], encoded by carB (b0033) + carA (b0032); cofactors: Mg2+; activated by L-ornithine (allosteric), IMP (allosteric), ammonium (allosteric), K+; inhibited by UMP (allosteric), acivicin, cyanate (competitive), 6-diazo-5-oxo-L-norleucine, L-2-amino-4-oxo-5-chloropentanoate, L-azaserine; located in cytosol
   enzyme: carbamoyl-phosphate synthetase [Saccharomyces cerevisiae], encoded by CPA1 (YOR303W) + CPA2 (YJR109C)
   enzyme: carbamoyl phosphate synthetase [Bacillus subtilis], encoded by carB, carA
6. N-acetyl-L-ornithine + carbamoyl phosphate <=> H+ + N-acetyl-L-citrulline + phosphate (EC 2.1.3.9)
   enzyme: acetylornithine transcarbamylase [Xanthomonas campestris], encoded by argF' (XCC2249); inhibited by N-acetylphospho-phosphonoacetyl-L-ornithine
   follows step 4
7. N-acetyl-L-citrulline + H2O => L-citrulline + acetate (EC 3.5.1.16)
   enzyme: acetylcitrulline deacetylase [Xanthomonas campestris], encoded by argE (XCC2246)
8. L-aspartate + L-citrulline + ATP => H+ + L-arginino-succinate + diphosphate + AMP (EC 6.3.4.5)
   enzyme: arginosuccinate synthetase, gene not recorded
   enzyme: argininosuccinate synthase [Homo sapiens], encoded by ASS1 (P00966); activated by Mg2+ (allosteric); located in cytoplasm
   enzyme: argininosuccinate synthase, gene not recorded (protein ArgG)
   enzyme: arginosuccinate synthetase [Bacillus subtilis], encoded by argG
   enzyme: arginosuccinate synthetase [Saccharomyces cerevisiae], encoded by ARG1
9. L-arginino-succinate <=> L-arginine + fumarate (EC 4.3.2.1)
   enzyme: argininosuccinase, gene not recorded
   enzyme: argininosuccinate lyase [Homo sapiens], encoded by ASL (P04424); located in cytoplasm
   enzyme: argininosuccinate lyase [Escherichia coli], encoded by argH (b3960); activated by Ni2+, Co2+; inhibited by a sulfhydryl reagent, Zn2+; located in cytosol
   enzyme: argininosuccinate lyase, gene not recorded
   enzyme: argininosuccinate lyase [Bacillus subtilis], encoded by argH
   enzyme: argininosuccinate lyase [Saccharomyces cerevisiae], encoded by ARG4

Genes (29): ARG7, cg3035, argA, argJ, ARG2, argB, ARG5,6, argC, gabT, astC, argD, aruC, ARG8, CAD, pyrAA, pyrAB, URA2, carB, carA, CPA1, CPA2, argF', argE, ASS1, argG, ARG1, ASL, argH, ARG4

The pathway described above is: L-arginine biosynthesis III (via N-acetyl-L-citrulline)

Identifier: PWY-5154
Pathway class: L-arginine Biosynthesis
Linked pathways: L-glutamate -> L-proline Biosynthesis; carbamoyl phosphate -> superpathway of pyrimidine ribonucleotides de novo biosynthesis
Expected taxonomic range: Bacteria
Key reactions: acetylornithine transcarbamylase
